# fructoselysine 6-kinase
EC 2.7.1.218
Class: Transferases > Transferring phosphorus-containing groups > Phosphotransferases with an alcohol group as acceptor
Systematic name: ATP:D-fructosyl-L-lysine 6-phosphotransferase
Also called: frlD (gene name)

Reaction:
- ATP + N6-(D-fructosyl)-L-lysine = ADP + N6-(6-phospho-D-fructosyl)-L-lysine

Reactions in KEGG:
- Fructoselysine + ATP <=> Fructoselysine 6-phosphate + ADP (R08124)

Substrates:
- ATP; N6-(D-fructosyl)-L-lysine

Products:
- ADP; N6-(6-phospho-D-fructosyl)-L-lysine

Comment:
- The enzyme, characterized from the bacterium Escherichia coli, has very little activity with fructose.

Orthologs:
- fructoselysine 6-kinase (frlD, K10710): E. coli frlD

History:
- EC 2.7.1.218 created 2017

References:
- Wiame E et al. Identification of a pathway for the utilization of the Amadori product fructoselysine in Escherichia coli. J Biol Chem 277:42523-9 (2002) PMID:12147680
- Wiame E and Van Schaftingen E. Fructoselysine 3-epimerase, an enzyme involved in the metabolism of the unusual Amadori compound psicoselysine in Escherichia coli. Biochem J 378:1047-52 (2004) PMID:14641112
